MNXR161497: Phospholipid: diacylglycerol acyltransferase (16:1(9Z)/16:0/18:2(9Z,12Z))

Reaction: 1,2-Diacyl-sn-glycerol(16:1(9Z)/16:0) + Phosphatidylethanolamine(20:5(5Z,8Z,11Z,14Z,17Z)/18:2(9Z,12Z)) = 1-20:5(5Z,8Z,11Z,14Z,17Z)-2-lysophosphatidylethanolamine + Triacylglycerol (16:1(9Z)/16:0/18:2(9Z,12Z))
Not balanced or not checked.

The same reaction in each source database:
- BiGG PLDAGAT_HDE_PALM_LNA_PE_15_c (Phospholipid: diacylglycerol acyltransferase (16:1(9Z)/16:0/18:2(9Z,12Z))): 1-20:5(5Z,8Z,11Z,14Z,17Z)-2-lysophosphatidylethanolamine + Triacylglycerol (16:1(9Z)/16:0/18:2(9Z,12Z)) = 1,2-Diacyl-sn-glycerol(16:1(9Z)/16:0) + Phosphatidylethanolamine(20:5(5Z,8Z,11Z,14Z,17Z)/18:2(9Z,12Z))
